Homoserine O-acetyltransferase (gene METAA, UniProt C4ZCZ4, HMDBP14000); also called HAT, Homoserine transacetylase, HTA

Organism: Agathobacter rectalis ATCC 33656
EC: 2.3.1.31
Specific function: Transfers an acetyl group from acetyl-CoA to L-homoserine, forming acetyl-L-homoserine.
Domains: HTS (PF04204)

Pathways
Biosynthesis of amino acids (map01230); Biosynthesis of secondary metabolites (map01110); Cysteine and methionine metabolism (map00270); L-methionine biosynthesis via de novo pathway; Sulfur metabolism (map00920)

Gene Ontology
Biological process: L-methionine biosynthetic process from homoserine via O-succinyl-L-homoserine and cystathionine
Cellular component: cytoplasm
Molecular function: homoserine O-acetyltransferase activity; homoserine O-succinyltransferase activity

References
PMID 19321416